Pathway: Wnt signaling pathway
KEGG reference pathway map04310
Class: Environmental Information Processing > Signal transduction

Wnt proteins are secreted morphogens that are required for basic developmental processes, such as cell-fate specification, progenitor-cell proliferation and the control of asymmetric cell division, in many different species and organs. There are at least three different Wnt pathways: the canonical pathway, the planar cell polarity (PCP) pathway and the Wnt/Ca2+ pathway. In the canonical Wnt pathway, the major effect of Wnt ligand binding to its receptor is the stabilization of cytoplasmic beta-catenin through inhibition of the bea-catenin degradation complex. Beta-catenin is then free to enter the nucleus and activate Wnt-regulated genes through its interaction with TCF (T-cell factor) family transcription factors and concomitant recruitment of coactivators. Planar cell polarity (PCP) signaling leads to the activation of the small GTPases RHOA (RAS homologue gene-family member A) and RAC1, which activate the stress kinase JNK (Jun N-terminal kinase) and ROCK (RHO-associated coiled-coil-containing protein kinase 1) and leads to remodelling of the cytoskeleton and changes in cell adhesion and motility. WNT-Ca2+ signalling is mediated through G proteins and phospholipases and leads to transient increases in cytoplasmic free calcium that subsequently activate the kinase PKC (protein kinase C) and CAMKII (calcium calmodulin mediated kinase II) and the phosphatase calcineurin.

Interactions and regulation:
  RSPO1 group (RSPO1, RSPO2, RSPO3, RSPO4) is linked to LGR4/LGR5/LGR6 (relation type not given).
  RSPO1 group inhibits RNF43 and ZNRF3.
  ZNRF3 inhibits FZD2 group (FZD2, FZD3, FZD4, FZD5_8, FZD6, FZD1_7, FZD9_10, FZDN).
  FZD2 group acts indirectly on DVL.
  DVL inhibits GSK3B.
  DVL binds CSNK2A/CSNK2B.
  GSK3B binds FRAT1/FRAT2.
  GSK3B inhibits CTNNB1 by phosphorylation.
  FRAT1/FRAT2 binds DVL.
  CTNNB1 activates TCF7 group (TCF7, TCF7L1, TCF7L2, LEF1).
  TCF7 group induces expression of MYC, JUN, FOSL1, CCND1/CCND2/CCND3, NR1C2 and MMP7.
  RNF43 inhibits FZD2 group.
  PORCN activates WNT2 group (WNT2, WNT3, WNT4, WNT5, WNT6, WNT7, WNT8, WNT9, WNT10, WNT11, WNT16, WNT1).
  WNT2 group activates FZD2 group and LRP5_6.
  LRP5_6 binds FZD2 group.
  CER1 inhibits WNT2 group.
  NOTUM inhibits WNT2 group.
  SERPINF1 inhibits LRP5_6.
  SFRP1 group (SFRP1, SFRP2, FRZB, SFRP4, SFRP5) inhibits WNT2 group and FZD2 group.
  IDAX inhibits DVL.
  PKA binds PSEN1.
  PKA inhibits GSK3B.
  PKA phosphorylates CTNNB1.
  PSEN1 activates CTNNB1.
  CSNK1A binds AXIN1/AXIN2 and CTNNB1.
  AXIN1/AXIN2 binds CSNK1E, DVL, GSK3B, APC and CTNNB1.
  APC binds CTNNB1 and DVL.
  LZTS2 inhibits CTNNB1.
  MAP3K7 phosphorylates NLK.
  NLK inhibits TCF7 group by phosphorylation.
  CHD8 inhibits CTNNB1.
  RUVBL1 binds TCF7 group and CTNNB1.
  SMAD4 activates TCF7 group.
  EP300 binds TCF7 group.
  WIF1 inhibits WNT2 group.
  DKK1_2_4 inhibits LRP5_6.
  SOST inhibits LRP5_6.
  BAMBI activates LRP5_6 and FZD2 group by binding.
  BAMBI activates DVL.
  APCDD1 inhibits WNT2 group and LRP5_6.
  NKD activates DVL.
  NKD inhibits DVL.
  DVL acts indirectly on RAC1/RAC2/RAC3.
  DVL binds VANGL and PRICKLE.
  PRICKLE binds VANGL.
  RAC1/RAC2/RAC3 activates JNK.
  SENP2 inhibits DVL.
  TP53 acts indirectly on SIAH1.
  SIAH1 binds CACYBP and CTNNB1.
  CACYBP binds SKP1.
  SKP1 binds TBL1.
  TBL1 binds APC.
  TBL1 ubiquitinates CTNNB1.
  APC binds SKP1.
  FBXW1_11 ubiquitinates CTNNB1.
  FBXW1_11 binds SKP1.
  SKP1 binds CUL1.
  CUL1 binds RBX1.
  ICAT inhibits CTNNB1.
  MCC inhibits CCAR2.
  CCAR2 inhibits SIRT1.
  SIRT1 inhibits CTNNB1.
  SOX17 inhibits TCF7 group.
  CTBP inhibits TCF7 group.
  GRO inhibits TCF7 group.
  CTNND2 inhibits TCF7 group.
  RHOA acts indirectly on JNK.
  RHOA dissociates from DAAM.
  RHOA activates ROCK2.
  DAAM binds DVL.
  WNT11 activates FZD2 group.
  FZD2 group binds GPC4, ROR1/ROR2 and RYK.
  INVS binds DVL.
  WNT5 activates FZD2 group.
  FZD2 group acts indirectly on PLCB.
  PLCB is linked to CAMK2, PPP3C/PPP3R and PRKCA/PRKCB/PRKCG via Calcium cation.
  PPP3C/PPP3R dephosphorylates NFATC1 group (NFATC1, NFATC2, NFATC3, NFATC4).

Orthologs on the map:
  O-palmitoleoyl transferase (PORCN, K00181) [EC 2.3.1.250]: human PORCN
  wingless-type MMTV integration site family, member 2 (WNT2, K00182): human WNT2, WNT2B
  wingless-type MMTV integration site family, member 3 (WNT3, K00312): human WNT3, WNT3A
  wingless-type MMTV integration site family, member 4 (WNT4, K00408): human WNT4
  wingless-type MMTV integration site family, member 5 (WNT5, K00444): human WNT5A, WNT5B
  wingless-type MMTV integration site family, member 6 (WNT6, K00445): human WNT6
  wingless-type MMTV integration site family, member 7 (WNT7, K00572): human WNT7A, WNT7B
  wingless-type MMTV integration site family, member 8 (WNT8, K00714): human WNT8A, WNT8B
  wingless-type MMTV integration site family, member 9 (WNT9, K01064): human WNT9A, WNT9B
  wingless-type MMTV integration site family, member 10 (WNT10, K01357): human WNT10B, WNT10A
  wingless-type MMTV integration site family, member 11 (WNT11, K01384): human WNT11
  matrix metalloproteinase-7 (matrilysin, uterine) (MMP7, K01397) [EC 3.4.24.23]: human MMP7
  wingless-type MMTV integration site family, member 16 (WNT16, K01558): human WNT16
  cerberus 1 (CER1, K01645): human CER1
  WNT inhibitory factor 1 (WIF1, K01691): human WIF1
  adenomatosis polyposis coli protein (APC, K02085): human APC2, APC
  catenin beta 1 (CTNNB1, K02105): human CTNNB1
  axin 1 (AXIN1, K02157): human AXIN1
  dickkopf 1/2/4 (DKK1_2_4, K02165): human DKK1, DKK4, DKK2
  secreted frizzled-related protein 1 (SFRP1, K02166): human SFRP1
  secreted frizzled-related protein 2 (SFRP2, K02176): human SFRP2
  secreted frizzled-related protein 4 (SFRP4, K02185): human SFRP4
  secreted frizzled-related protein 5 (SFRP5, K02222): human SFRP5
  frizzled 2 (FZD2, K02235): human FZD2
  dally (DALLY, K02306)
  frizzled 3 (FZD3, K02329): human FZD3
  segment polarity protein dishevelled (DVL, K02353): human DVL1, DVL2, DVL3
  frizzled 4 (FZD4, fz4, K02354): human FZD4
  frizzled 5/8 (FZD5_8, fz2, K02375): human FZD5, FZD8
  frizzled 6 (FZD6, K02376): human FZD6
  frizzled 1/7 (FZD1_7, fz, K02432): human FZD1, FZD7
  transcription factor 7 (TCF7, TCF-1, K02620): human TCF7
  classical protein kinase C alpha type (PRKCA, K02677) [EC 2.7.11.13]: human PRKCA, PRKCB, PRKCG; budding yeast PKC1
  frizzled 9/10 (FZD9_10, CD349_50, K02842): human FZD10, FZD9
  low density lipoprotein receptor-related protein 5/6 (LRP5_6, K03068): human LRP6, LRP5
  frequently rearranged in advanced T-cell lymphomas 1 (FRAT1, K03069): human FRAT1
  glycogen synthase kinase 3 beta (GSK3B, K03083) [EC 2.7.11.26]: human GSK3B
  S-phase kinase-associated protein 1 (SKP1, CBF3D, K03094): human SKP1; budding yeast SKP1
  frequently rearranged in advanced T-cell lymphomas 2 (FRAT2, K03096): human FRAT2
  casein kinase II subunit alpha (CSNK2A, K03097) [EC 2.7.11.1]: human CSNK2A1, CSNK2A2, CSNK2A3; budding yeast CKA1, CKA2
  casein kinase II subunit beta (CSNK2B, K03115): human CSNK2B; budding yeast CKB1, CKB2
  wingless-type MMTV integration site family, member 1 (WNT1, K03209): human WNT1
  naked cuticle (NKD, K03213): human NKD1, NKD2
  Dvl-binding protein IDAX (IDAX, K03344): human CXXC4
  sentrin-specific protease 2 (axin associating molecule) (SENP2, AXAM2, K03345) [EC 3.4.22.68]: human SENP2
  cullin 1 (CUL1, CDC53, K03347): human CUL1; budding yeast CDC53
  F-box and WD-40 domain protein 1/11 (FBXW1_11, BTRC, K03362): human FBXW11, BTRC
  E3 ubiquitin-protein ligase RBX1 (RBX1, ROC1, K03868) [EC 2.3.2.32]: human RBX1; budding yeast HRT1
  leucine-rich repeat-containing G protein-coupled receptor 5 (LGR5, GPR49, K04308): human LGR5
  leucine-rich repeat-containing G protein-coupled receptor 4 (LGR4, GPR48, K04309): human LGR4
  protein kinase A (PKA, K04345) [EC 2.7.11.11]: human PRKACA, PRKACB, PRKACG, PRKX; budding yeast TPK1, TPK3, TPK2
  serine/threonine-protein phosphatase 2B catalytic subunit (PPP3C, CNA, K04348) [EC 3.1.3.16]: human PPP3CA, PPP3CB, PPP3CC; budding yeast CNA1, CMP2
  Myc proto-oncogene protein (MYC, K04377): human MYC
  axin 2 (AXIN2, K04385): human AXIN2
  Ras-related C3 botulinum toxin substrate 1 (RAC1, K04392): human RAC1
  mitogen-activated protein kinase kinase kinase 7 (MAP3K7, TAK1, K04427) [EC 2.7.11.25]: human MAP3K7
  mitogen-activated protein kinase 8/9/10 (c-Jun N-terminal kinase) (JNK, K04440) [EC 2.7.11.24]: human MAPK8, MAPK9, MAPK10
  nuclear factor of activated T-cells, cytoplasmic 1 (NFATC1, NFAT2, K04446): human NFAT5, NFATC1, NFATC2, NFATC3, NFATC4
  transcription factor AP-1 (JUN, K04448): human JUN
  tumor protein p53 (TP53, P53, K04451): human TP53
  nemo like kinase (NLK, K04468) [EC 2.7.11.24]: human NLK
  transcription factor 7-like 1 (TCF7L1, K04490): human TCF7L1
  transcription factor 7-like 2 (TCF7L2, K04491): human TCF7L2
  lymphoid enhancer-binding factor 1 (LEF1, K04492): human LEF1
  beta-catenin-interacting protein 1 (inhibitor of beta-catenin and Tcf-4) (ICAT, CTNNBIP1, K04493): human CTNNBIP1
  chromodomain helicase DNA binding protein 8 (CHD8, HELSNF1, K04494) [EC 5.6.2.-]: human CHD8
  transcription factor SOX17 (SOX group F) (SOX17, K04495): human SOX17
  C-terminal binding protein (CTBP, K04496) [EC 1.1.1.428]: human CTBP1, CTBP2
  groucho (GRO, TLE, K04497): human TLE7, TLE1, TLE2, TLE3, TLE4, TLE6
  E1A/CREB-binding protein (EP300, CREBBP, K04498) [EC 2.3.1.48]: human CREBBP, EP300
  RuvB-like protein 1 (RUVBL1, RVB1, K04499) [EC 5.6.2.4]: human RUVBL1; budding yeast RVB1
  mothers against decapentaplegic homolog 4 (SMAD4, K04501): human SMAD4
  fos-like antigen 1 (FOSL1, K04502): human FOSL1
  G1/S-specific cyclin-D1 (CCND1, K04503): human CCND1
  peroxisome proliferator-activated receptor delta (NR1C2, PPARD, K04504): human PPARD
  presenilin 1 (PSEN1, PS1, K04505) [EC 3.4.23.-]: human PSEN1
  E3 ubiquitin-protein ligase SIAH1 (SIAH1, K04506) [EC 2.3.2.27]: human SIAH1
  calcyclin binding protein (CACYBP, SIP, K04507): human CACYBP
  transducin (beta)-like 1 (TBL1, K04508): human TBL1X, TBL1XR1, TBL1Y; budding yeast SIF2
  vang-like (VANGL, K04510): human VANGL2, VANGL1
  prickle (PRICKLE, K04511): human PRICKLE1, PRICKLE2, PRICKLE4, PRICKLE3
  dishevelled associated activator of morphogenesis (DAAM, K04512): human DAAM1, DAAM2
  Ras homolog gene family, member A (RHOA, K04513): human RHOA; budding yeast RHO1
  calcium/calmodulin-dependent protein kinase (CaM kinase) II (CAMK2, K04515) [EC 2.7.11.17]: human CAMK2A, CAMK2B, CAMK2D, CAMK2G
  cadherin EGF LAG seven-pass G-type receptor 1 (CELSR1, K04600): human CELSR1
  cadherin EGF LAG seven-pass G-type receptor 2 (CELSR2, K04601): human CELSR2
  cadherin EGF LAG seven-pass G-type receptor 3 (CELSR3, K04602): human CELSR3
  frizzled (FZDN, fz3, K04690)
  receptor tyrosine kinase-like orphan receptor 1 (ROR1, NTRKR1, K05122) [EC 2.7.10.1]: human ROR1
  receptor tyrosine kinase-like orphan receptor 2 (ROR2, NTRKR2, K05123) [EC 2.7.10.1]: human ROR2
  RYK receptor-like tyrosine kinase (RYK, K05128) [EC 2.7.10.1]: human RYK
  phosphatidylinositol phospholipase C, beta (PLCB, K05858) [EC 3.1.4.11]: human PLCB1, PLCB2, PLCB3, PLCB4
  serine/threonine-protein phosphatase 2B regulatory subunit (PPP3R, CNB, K06268): human CHP1, PPP3R1, PPP3R2, CHP2; budding yeast CNB1
  Ras-related C3 botulinum toxin substrate 2 (RAC2, K07860): human RAC2
  Ras-related C3 botulinum toxin substrate 3 (RAC3, K07861): human RAC3
  glypican 4 (GPC4, K08110): human GPC4
  leucine-rich repeat-containing G protein-coupled receptor 6 (LGR6, K08399): human LGR6
  casein kinase 1, alpha (CSNK1A, K08957) [EC 2.7.11.1]: human CSNK1A1L, CSNK1A1
  casein kinase 1, epsilon (CSNK1E, K08960) [EC 2.7.11.1]: human TPTEP2-CSNK1E, CSNK1E
  G1/S-specific cyclin-D2 (CCND2, K10151): human CCND2
  G1/S-specific cyclin-D3 (CCND3, K10152): human CCND3
  BMP and activin membrane-bound inhibitor (BAMBI, K10162): human BAMBI
  NAD-dependent protein deacetylase sirtuin 1 (SIRT1, SIR2L1, K11411) [EC 2.3.1.286]: human SIRT1
  E3 ubiquitin-protein ligase RNF43 (RNF43, K15694) [EC 2.3.2.27]: human RNF43
  E3 ubiquitin-protein ligase ZNRF3 (ZNRF3, K16273) [EC 2.3.2.27]: human ZNRF3
  sclerostin (SOST, K16834): human SOST
  nuclear factor of activated T-cells, cytoplasmic 2 (NFATC2, NFAT1, K17332): human NFATC2
  nuclear factor of activated T-cells, cytoplasmic 3 (NFATC3, NFAT4, K17333): human NFATC3
  nuclear factor of activated T-cells, cytoplasmic 4 (NFATC4, NFAT3, K17334): human NFATC4
  Rho-associated protein kinase 2 (ROCK2, K17388) [EC 2.7.11.39]: human ROCK2
  R-spondin 1 (RSPO1, K19471): human RSPO1
  pigment epithelium-derived factor (SERPINF1, PEDF, K19614): human SERPINF1
  inversin (INVS, K19626): human INVS
  classical protein kinase C beta type (PRKCB, K19662) [EC 2.7.11.13]: human PRKCB
  classical protein kinase C gamma type (PRKCG, K19663) [EC 2.7.11.13]: human PRKCG
  O-palmitoleoyl-L-serine hydrolase (NOTUM, K19882) [EC 3.1.1.98]: human NOTUM
  ankyrin repeat domain-containing protein 6 (ANKRD6, K21435): human ANKRD6
  CCN family member 4 (CCN4, WISP1, K22471): human CCN4
  R-spondin 2 (RSPO2, K23097): human RSPO2
  R-spondin 3 (RSPO3, K23098): human RSPO3
  R-spondin 4 (RSPO4, K23099): human RSPO4
  protein chibby 1 (CBY1, K23402): human CBY1
  catenin delta-2 (CTNND2, K23491): human CTNND2
  mothers against decapentaplegic homolog 3 (SMAD3, K23605): human SMAD3
  secreted frizzled-related protein 3 (FRZB, SFRP3, K25481): human FRZB
  protein Daple (CCDC88C, K25811): human CCDC88C
  protein APCDD1 (APCDD1, K25812): human APCDD1, APCDD1L
  cell cycle and apoptosis regulator protein 2 (CCAR2, DBC1, K25816): human CCAR2
  leucine zipper putative tumor suppressor 2 (LZTS2, K26471): human LZTS2
  colorectal mutant cancer protein (MCC, K26734): human MCC

Compounds:
  Calcium cation (C00076)

Network elements (human):
  Wnt signaling pathway, Canonical pathway (N00056)
  WNT5A-ROR signaling pathway (N01427)
  Wnt signaling modulation, LGR/RSPO (N01440)
  Wnt signaling modulation, SOST/LRP4 (N01441)
  Wnt signaling modulation, Wnt inhibitor (N01442)
  Wnt signaling modulation, Wnt acylation (N01443)
  Wnt signaling pathway, PCP pathway (N02010)

Related pathways:
  MAPK signaling pathway (map04010)
  Cell cycle (map04110)
  p53 signaling pathway (map04115)
  Ubiquitin mediated proteolysis (map04120)
  TGF-beta signaling pathway (map04350)
  Focal adhesion (map04510)
  Adherens junction (map04520)
  Alzheimer disease (map05010)

Cross-references:
  GO: 0016055

References:
  Hatsell S et al. Beta-catenin and Tcfs in mammary development and cancer. J Mammary Gland Biol Neoplasia 8:145-58 (2003) doi:10.1023/A:1025944723047
  Yang Y. Wnts and wing: Wnt signaling in vertebrate limb development and musculoskeletal morphogenesis. Birth Defects Res Part C Embryo Today 69:305-17 (2003) doi:10.1002/bdrc.10026
  Kalderon D. Similarities between the Hedgehog and Wnt signaling pathways. Trends Cell Biol 12:523-31 (2002) doi:10.1016/S0962-8924(02)02388-7
  Nusse R. Wnts and Hedgehogs: lipid-modified proteins and similarities in signaling mechanisms at the cell surface. Development 130:5297-305 (2003) doi:10.1242/dev.00821
  Jope RS and Johnson GV. The glamour and gloom of glycogen synthase kinase-3. Trends Biochem Sci 29:95-102 (2004) doi:10.1016/j.tibs.2003.12.004
  Veeman MT et al. A second canon. Functions and mechanisms of beta-catenin-independent Wnt signaling. Dev Cell 5:367-77 (2003) doi:10.1016/S1534-5807(03)00266-1
  Sun TQ et al. PAR-1 is a Dishevelled-associated kinase and a positive regulator of Wnt signalling. Nat Cell Biol 3:628-36 (2001) doi:10.1038/35083016
  Saito-Diaz K et al. The way Wnt works: Components and mechanism. Growth Factors 31:1-31 (2013) doi:10.3109/08977194.2012.752737
  Carethers JM. Intersection of transforming growth factor-beta and Wnt signaling pathways in colorectal cancer and metastasis. Gastroenterology 137:33-6 (2009) doi:10.1053/j.gastro.2009.05.011
  Lin Z et al. The pseudoreceptor BMP and activin membrane-bound inhibitor positively modulates Wnt/beta-catenin signaling. J Biol Chem 283:33053-8 (2008) doi:10.1074/jbc.M804039200
  Niehrs C. The complex world of WNT receptor signalling. Nat Rev Mol Cell Biol 13:767-79 (2012) doi:10.1038/nrm3470
  Abou Ziki MD and Mani A. Wnt signaling, a novel pathway regulating blood pressure? State of the art review. Atherosclerosis 262:171-178 (2017) doi:10.1016/j.atherosclerosis.2017.05.001
  He Y et al. delta-Catenin interacts with LEF-1 and negatively regulates its transcriptional activity. Cell Biol Int 39:954-61 (2015) doi:10.1002/cbin.10465
  Esaki N et al. The Daple-CK1epsilon complex regulates Dvl2 phosphorylation and canonical Wnt signaling. Biochem Biophys Res Commun 532:406-413 (2020) doi:10.1016/j.bbrc.2020.08.066
  Yiew NKH et al. A novel role for the Wnt inhibitor APCDD1 in adipocyte differentiation: Implications for diet-induced obesity. J Biol Chem 292:6312-6324 (2017) doi:10.1074/jbc.M116.758078
  PubMed ids linked to this entry: 11433294, 12446114, 12967557, 14530294, 14635791, 14745971, 15102436, 18838381, 19482104, 23151663, 23256519, 25808920, 28242765, 28522145, 32888647
